muramoyltetrapeptide carboxypeptidase
Rhea reaction RHEA:83271

Enzyme classification: EC 3.4.17.13, muramoyltetrapeptide carboxypeptidase
Equation: N-acetyl-D-muramoyl-L-alanyl-gamma-D-glutamyl-meso-2,6-diaminoheptanedioyl-D-alanine + H2O = N-acetyl-D-muramoyl-L-alanyl-gamma-D-glutamyl-meso-2,6-diaminoheptanedioate + D-alanine
Participants:
- N-acetyl-D-muramoyl-L-alanyl-gamma-D-glutamyl-meso-2,6-diaminoheptanedioyl-D-alanine [N-acetyl-D-muramoyl-L-alanyl-γ-D-glutamyl-meso-2,6-diaminopimeloyl-D-alanine(2−)]: CHEBI:232790; formula C29H46N6O16, charge -2; SMILES CC(=O)N[C@H]1C(O)O[C@H](CO)[C@@H](O)[C@@H]1O[C@H](C)C(=O)N[C@@H](C)C(=O)N[C@H](CCC(=O)N[C@@H](CCC[C@@H]([NH3+])C(=O)[O-])C(=O)N[C@H](C)C(=O)[O-])C(=O)[O-]
- H2O [water]: CHEBI:15377; formula H2O, charge 0; SMILES O
- N-acetyl-D-muramoyl-L-alanyl-gamma-D-glutamyl-meso-2,6-diaminoheptanedioate [N-acetyl-D-muramoyl-L-alanyl-γ-D-glutamyl-meso-2,6-diaminopimelate(2−)]: CHEBI:232791; formula C26H41N5O15, charge -2; SMILES CC(=O)N[C@H]1C(O)O[C@H](CO)[C@@H](O)[C@@H]1O[C@H](C)C(=O)N[C@@H](C)C(=O)N[C@H](CCC(=O)N[C@@H](CCC[C@@H]([NH3+])C(=O)[O-])C(=O)[O-])C(=O)[O-]
- D-alanine [D-alanine zwitterion]: CHEBI:57416; formula C3H7NO2, charge 0; SMILES C[C@@H]([NH3+])C(=O)[O-]
Reaction SMILES (left to right): CC(=O)N[C@H]1C(O)O[C@H](CO)[C@@H](O)[C@@H]1O[C@H](C)C(=O)N[C@@H](C)C(=O)N[C@H](CCC(=O)N[C@@H](CCC[C@@H]([NH3+])C(=O)[O-])C(=O)N[C@H](C)C(=O)[O-])C(=O)[O-].[H]O[H]>>CC(=O)N[C@H]1C(O)O[C@H](CO)[C@@H](O)[C@@H]1O[C@H](C)C(=O)N[C@@H](C)C(=O)N[C@H](CCC(=O)N[C@@H](CCC[C@@H]([NH3+])C(=O)[O-])C(=O)[O-])C(=O)[O-].C[C@@H]([NH3+])C(=O)[O-]
Status: approved, chemically balanced.

Literature: PMID:3521530, PMID:4871206
